MNXR203545: reaction in the MetaNetX namespace

Reaction: a 3-O-[beta-D-galactosyl-(1->3)-N-acetyl-alpha-D-galactosaminyl]-L-seryl-[protein] (MNXM1090779) + 3'-phosphoadenylyl sulfate (MNXM1104555) = adenosine 3',5'-bisphosphate (MNXM1103458) + a 3-O-[3'-O-sulfo-beta-D-galactosyl-(1->3)-N-acetyl-alpha-D-galactosaminyl]-L-seryl-[protein] (MNXM1563501)
Not balanced or not checked.
Compounds:
- a 3-O-[beta-D-galactosyl-(1->3)-N-acetyl-alpha-D-galactosaminyl]-L-seryl-[protein] (MNXM1090779; rheaG:13922)
- 3'-phosphoadenylyl sulfate (MNXM1104555; chebi:58339), C10H11N5O13P2S, charge -4, SMILES NC1=NC=NC2=C1N=CN2[C@@H]1O[C@H](COP(=O)([O-])OS(=O)(=O)[O-])[C@@H](OP(=O)([O-])[O-])[C@H]1O
- adenosine 3',5'-bisphosphate (MNXM1103458; chebi:58343), C10H11N5O10P2, charge -4, SMILES NC1=NC=NC2=C1N=CN2[C@@H]1O[C@H](COP(=O)([O-])[O-])[C@@H](OP(=O)([O-])[O-])[C@H]1O
- a 3-O-[3'-O-sulfo-beta-D-galactosyl-(1->3)-N-acetyl-alpha-D-galactosaminyl]-L-seryl-[protein] (MNXM1563501; rheaG:19864)

The same reaction in each source database:
- Rhea 82319: a 3-O-[beta-D-galactosyl-(1->3)-N-acetyl-alpha-D-galactosaminyl]-L-seryl-[protein] + 3'-phosphoadenylyl sulfate = a 3-O-[3'-O-sulfo-beta-D-galactosyl-(1->3)-N-acetyl-alpha-D-galactosaminyl]-L-seryl-[protein] + adenosine 3',5'-bisphosphate + H(+)
